Cytokine signaling inhibition on inflammation-driven tissue remodeling
Effects of cytokine signaling inhibition on inflammation-driven tissue remodeling. Rebecca Bignold, et al. Curr Res Pharmacol Drug Discov. 2021;2:100023. PMC8663982, F5

TGF-β signaling pathways in fibrosis and the mechanism of action of TGF-β pathway inhibitors.

Text mining of the figure suggests these Homo sapiens genes: SMAD7, SMAD6, SMAD4, SMAD2, SMAD3, BMP7, MTOR, TAB1
